Kinetic measurements of one enzymatic reaction
Zea mays: cytokinin dehydrogenase (EC 1.5.99.12), CKX1 (Q9T0N8). Source: Catalytic reaction of cytokinin dehydrogenase: preference fro quinones as electron acceptors (PMID 14965342).
  forward direction; rate law Ternary Complex Mechanism; recombinant; pH 6.5, 37 °C; kcat 0.2 s^-1, concentration(6-Benzylaminopurine) 0.00015 M, concentration(unknown compound) 4.5e-09 to 7.3e-07 M, concentration(2,3-Dimethoxy-5-methyl-1,4-benzoquinone) 0.0005 M

Reaction: H2O + 6-Benzylaminopurine + 2,3-Dimethoxy-5-methyl-1,4-benzoquinone <-> Adenine + Benzaldehyde + Reduced acceptor (SABIO-RK)
MetaNetX Reaction: MNXR132840